MNXR131968: unspecific monooxygenase

Reaction: 2-Amino-2,4-dimethylimidazo[4,5-f]quinoline (MNXM165665) + O2 (MNXM735438) + NADPH (MNXM738702) = 2-Hydroxyamino-2,4-dimethylimidazo[4,5-f]quinoline (MNXM165942) + NADP(+) (MNXM5) + H2O (WATER)
Not balanced or not checked.
Compounds:
- 2-Amino-2,4-dimethylimidazo[4,5-f]quinoline (MNXM165665; sabiorkM:28732)
- O2 (MNXM735438; chebi:15379), O2, charge 0, SMILES O=O
- NADPH (MNXM738702; chebi:57783), C21H26N7O17P3, charge -4, SMILES NC(=O)C1=CN([C@@H]2O[C@H](COP(=O)([O-])OP(=O)([O-])OC[C@H]3O[C@@H](N4C=NC5=C4N=CN=C5N)[C@H](OP(=O)([O-])[O-])[C@@H]3O)[C@@H](O)[C@H]2O)C=CC1
- 2-Hydroxyamino-2,4-dimethylimidazo[4,5-f]quinoline (MNXM165942; sabiorkM:28731)
- NADP(+) (MNXM5; chebi:58349), C21H25N7O17P3, charge -3, SMILES NC(=O)C1=CC=C[N+]([C@@H]2O[C@H](COP(=O)([O-])OP(=O)([O-])OC[C@H]3O[C@@H](N4C=NC5=C4N=CN=C5N)[C@H](OP(=O)([O-])[O-])[C@@H]3O)[C@@H](O)[C@H]2O)=C1
- H2O (WATER; mnx:WATER), H2O, charge 0, SMILES [H]O[H]
EC numbers: 1.14.14.1 (unspecific monooxygenase)

The same reaction in each source database:
- SABIO-RK 13350: H+ + NADPH + O2 + 2-Amino-2,4-dimethylimidazo[4,5-f]quinoline = H2O + NADP+ + 2-Hydroxyamino-2,4-dimethylimidazo[4,5-f]quinoline
